Relations of Homo sapiens XKR4 in Comparative Toxicogenomics Database, through Pathway Commons
Gene-to-gene relations here were derived automatically, often by joining two papers through a shared chemical. They need not mean that one gene acts on the other.

XKR4 has its expression controlled by NOG [PMID 27188386].
XKR4 is affected by 4,4'-sulfonyldiphenol [PMID 31601247]; Arsenic [PMID 25304211]; CGP 52608 [PMID 28238834]; all-trans-retinoic acid [PMID 23724009]; aristolochic acid A [PMID 33212167]; benzo[a]pyrene [PMID 27901495]; bisphenol A [PMID 31601247]; dorsomorphin [PMID 27188386]; entinostat [PMID 27188386]; fulvestrant [PMID 31601247]; malathion [PMID 37047231]; nickel atom [PMID 24768652, 25583101]; panobinostat [PMID 27188386]; permethrin [PMID 37047231]; phenylmercury acetate [PMID 26272509, 27188386]; sunitinib [PMID 31533062]; trichostatin A [PMID 24935251]; valproic acid [PMID 23179753, 24383497, 26272509, 27188386, 28001369, 29154799].
XKR4 is in a complex with RORA.